Lp-PLA2 in lipid metabolic reprogramming and the associated downstream signaling pathways in cancer
Lp-PLA2 in the cancer landscape: From molecular mechanisms to therapeutic potential (Review). Xiaorong Yang, et al. Int J Oncol. 2025 Nov;67(5). PMC12425350, F3

The role of Lp-PLA2 in lipid metabolic reprogramming and the associated downstream signaling pathways in cancer. Lp-PLA2 is notably upregulated in cancer. Its enzymatic product, LPC, serves dual oncogenic roles: i) Facilitating the assembly of lipid rafts to improve membrane fluidity and (ii) activating Gαi-ERK1/2 signaling through the LPC-GPCR pathway. Additionally, metabolites of AA derived from Lp-PLA2 contribute to tumor progression through two interrelated pathways: the established COX-2/PGE2 signaling cascade and the recently discovered 12-HETE-PPARγ pathway. Collectively, these mechanisms play a significant role in driving cancer pathogenesis. AA, arachidonic acid; ACC, acetyl-CoA carboxylase; AKT, protein kinase B; cAMP, cyclic adenosine monophosphate; CDK4, cyclin-dependent kinase 4; COX-2, cyclooxygenase-2; EP2, prostaglandin E2 receptor 2; ERK1/2, extracellular signal-regulated kinases 1 and 2; FASN, fatty acid synthase; GBY, G-protein βγ subunit; Gai, inhibitory G-protein α subunit; GPCR, G-protein-coupled receptor; 12-HETE-PPARγ, 12-hydroxyeicosatetraenoic acid-peroxisome proliferator-activated receptor γ; 12-LOX, 12-lipoxygenase; LPC, lysophosphati-dylcholine; Lp-PLA2, lipoprotein-associated phospholipase a2; mTOR, Mechanistic target of rapamycin; PC, phosphatidylcholine; PI3K, phosphoinositide 3-kinase; PIP3, phosphatidylinositol-trisphosphate; PKA, protein kinase A; PPARγ, peroxisome proliferator-activated receptor γ; PGE2, prostaglandin E2; PTGER2, prostaglandin E2 receptor 2; Rac1, Ras-related C3 botulinum toxin substrate 1; RhoA, Ras homolog family member A; VEGF, vascular endothelial growth factor

Candidate Homo sapiens genes, from OCR of the figure and alias matching: PTGER2, FASN, CCND1, CDK4, RHOA, MTOR
